RAC2: innate immunity interactions
Curated in InnateDB. Organism: Homo sapiens.

- Complex of 3 interactors (physical association). pull down, PMID 15642721
- RAC2 interacts with ARHGDIA (physical association). two hybrid, PMID 11368848
- RAC2 interacts with Tnfaip8l2 (physical association). anti tag coimmunoprecipitation, epithelial cell, embryonic kidney cell line, PMID 22949657
- RAC2 physically interacts with PAK1 (physical interaction). pull down, neutrophil, PMID 10224076
- RAC2 physically interacts with S100A8 (physical interaction). pull down, PMID 15642721
- RAC2 physically interacts with S100A9 (physical interaction). pull down, PMID 15642721